Protein ubiquitination in White spot syndrome virus (isolate Shrimp/China/Tongan/1996) (WSSV) (White spot bacilliform virus)

Class: Protein modification

Member: RING finger containing E3 ubiquitin-protein ligase WSV222, gene WSV222, UniProt Q77J49, EC 2.3.2.27
  S-ubiquitinyl-[E2 ubiquitin-conjugating enzyme]-L-cysteine + [acceptor protein]-L-lysine = [E2 ubiquitin-conjugating enzyme]-L-cysteine + N(6)-ubiquitinyl-[acceptor protein]-L-lysine. PMID:16571805
Member: RING finger containing E3 ubiquitin-protein ligase WSV403, gene WSV403, UniProt Q8VAK2, EC 2.3.2.27
  S-ubiquitinyl-[E2 ubiquitin-conjugating enzyme]-L-cysteine + [acceptor protein]-L-lysine = [E2 ubiquitin-conjugating enzyme]-L-cysteine + N(6)-ubiquitinyl-[acceptor protein]-L-lysine. PMID:19087357
